RHEA:15469: 1-(5-phosphoribosyl)-5-[(5-phosphoribosylamino)methylideneamino]imidazole-4-carboxamide isomerase (part 2 of 4)

- Chloroflexus aurantiacus (strain ATCC 29366 / DSM 635 / J-10-fl): hisA, 1-(5-phosphoribosyl)-5-[(5-phosphoribosylamino)methylideneamino] imidazole-4-carboxamide isomerase (A9WD26; by sequence model)
- Chloroherpeton thalassium (strain ATCC 35110 / GB-78): hisA, 1-(5-phosphoribosyl)-5-[(5-phosphoribosylamino)methylideneamino] imidazole-4-carboxamide isomerase (B3QRR1; by sequence model)
- Christiangramia forsetii (strain DSM 17595 / CGMCC 1.15422 / KT0803) (Gramella forsetii): hisA, 1-(5-phosphoribosyl)-5-[(5-phosphoribosylamino)methylideneamino] imidazole-4-carboxamide isomerase (A0M284; by sequence model)
- Chromobacterium violaceum (strain ATCC 12472 / DSM 30191 / JCM 1249 / CCUG 213 / NBRC 12614 / NCIMB 9131 / NCTC 9757 / MK): hisA, 1-(5-phosphoribosyl)-5-[(5-phosphoribosylamino)methylideneamino] imidazole-4-carboxamide isomerase (Q7P0F0; by sequence model)
- Chromohalobacter israelensis (strain ATCC BAA-138 / DSM 3043 / CIP 106854 / NCIMB 13768 / 1H11) (Chromohalobacter salexigens): hisA, 1-(5-phosphoribosyl)-5-[(5-phosphoribosylamino)methylideneamino] imidazole-4-carboxamide isomerase (Q1R079; by sequence model)
- Citrifermentans bemidjiense (strain ATCC BAA-1014 / DSM 16622 / JCM 12645 / Bem) (Geobacter bemidjiensis): hisA, 1-(5-phosphoribosyl)-5-[(5-phosphoribosylamino)methylideneamino] imidazole-4-carboxamide isomerase (B5EDR5; by sequence model)
- Citrobacter koseri (strain ATCC BAA-895 / CDC 4225-83 / SGSC4696): hisA, 1-(5-phosphoribosyl)-5-[(5-phosphoribosylamino)methylideneamino] imidazole-4-carboxamide isomerase (A8AEK0; by sequence model)
- Clostridioides difficile (strain 630) (Peptoclostridium difficile): hisA, 1-(5-phosphoribosyl)-5-[(5-phosphoribosylamino)methylideneamino] imidazole-4-carboxamide isomerase (Q18C71; by sequence model)
- Clostridium acetobutylicum (strain ATCC 824 / DSM 792 / JCM 1419 / IAM 19013 / LMG 5710 / NBRC 13948 / NRRL B-527 / VKM B-1787 / 2291 / W): hisA, 1-(5-phosphoribosyl)-5-[(5-phosphoribosylamino)methylideneamino] imidazole-4-carboxamide isomerase (Q97KH9)
- Clostridium beijerinckii (strain ATCC 51743 / NCIMB 8052) (Clostridium acetobutylicum): hisA, 1-(5-phosphoribosyl)-5-[(5-phosphoribosylamino)methylideneamino] imidazole-4-carboxamide isomerase (A6LT21; by sequence model)
- Clostridium botulinum (strain 657 / Type Ba4): hisA, 1-(5-phosphoribosyl)-5-[(5-phosphoribosylamino)methylideneamino] imidazole-4-carboxamide isomerase (C3KVX4; by sequence model)
- Clostridium botulinum (strain ATCC 19397 / Type A): hisA, 1-(5-phosphoribosyl)-5-[(5-phosphoribosylamino)methylideneamino] imidazole-4-carboxamide isomerase (A7FU80; by sequence model)
- Clostridium botulinum (strain Alaska E43 / Type E3): hisA, 1-(5-phosphoribosyl)-5-[(5-phosphoribosylamino)methylideneamino] imidazole-4-carboxamide isomerase (B2UX21; by sequence model)
- Clostridium botulinum (strain Hall / ATCC 3502 / NCTC 13319 / Type A): hisA, 1-(5-phosphoribosyl)-5-[(5-phosphoribosylamino)methylideneamino] imidazole-4-carboxamide isomerase (A5I244; by sequence model)
- Clostridium botulinum (strain Kyoto / Type A2): hisA, 1-(5-phosphoribosyl)-5-[(5-phosphoribosylamino)methylideneamino] imidazole-4-carboxamide isomerase (C1FN40; by sequence model)
- Clostridium botulinum (strain Langeland / NCTC 10281 / Type F): hisA, 1-(5-phosphoribosyl)-5-[(5-phosphoribosylamino)methylideneamino] imidazole-4-carboxamide isomerase (A7GDQ5; by sequence model)
- Clostridium botulinum (strain Okra / Type B1): hisA, 1-(5-phosphoribosyl)-5-[(5-phosphoribosylamino)methylideneamino] imidazole-4-carboxamide isomerase (B1ILA8; by sequence model)
- Clostridium kluyveri (strain ATCC 8527 / DSM 555 / NBRC 12016 / NCIMB 10680 / K1): hisA, 1-(5-phosphoribosyl)-5-[(5-phosphoribosylamino)methylideneamino] imidazole-4-carboxamide isomerase (A5N7R0; by sequence model)
- Clostridium kluyveri (strain NBRC 12016): hisA, 1-(5-phosphoribosyl)-5-[(5-phosphoribosylamino)methylideneamino] imidazole-4-carboxamide isomerase (B9E171; by sequence model)
- Clostridium novyi (strain NT): hisA, 1-(5-phosphoribosyl)-5-[(5-phosphoribosylamino)methylideneamino] imidazole-4-carboxamide isomerase (A0PXP7; by sequence model)
- Colwellia psychrerythraea (strain 34H / ATCC BAA-681) (Vibrio psychroerythus): hisA, 1-(5-phosphoribosyl)-5-[(5-phosphoribosylamino)methylideneamino] imidazole-4-carboxamide isomerase (Q47XB4; by sequence model)
- Corynebacterium diphtheriae (strain ATCC 700971 / NCTC 13129 / Biotype gravis): hisA, 1-(5-phosphoribosyl)-5-[(5-phosphoribosylamino)methylideneamino] imidazole-4-carboxamide isomerase (P60580; by sequence model)
- Corynebacterium efficiens (strain DSM 44549 / YS-314 / AJ 12310 / JCM 11189 / NBRC 100395): hisA, 1-(5-phosphoribosyl)-5-[(5-phosphoribosylamino)methylideneamino] imidazole-4-carboxamide isomerase (Q8FNZ7; by sequence model)
- Corynebacterium glutamicum (strain ATCC 13032 / DSM 20300 / JCM 1318 / BCRC 11384 / CCUG 27702 / LMG 3730 / NBRC 12168 / NCIMB 10025 / NRRL B-2784 / 534): hisA, 1-(5-phosphoribosyl)-5-[(5-phosphoribosylamino)methylideneamino] imidazole-4-carboxamide isomerase (O68602)
- Corynebacterium jeikeium (strain K411): hisA, 1-(5-phosphoribosyl)-5-[(5-phosphoribosylamino)methylideneamino] imidazole-4-carboxamide isomerase (Q4JW54; by sequence model)
- Crocosphaera subtropica (strain ATCC 51142 / BH68) (Cyanothece sp. (strain ATCC 51142)): hisA, 1-(5-phosphoribosyl)-5-[(5-phosphoribosylamino)methylideneamino] imidazole-4-carboxamide isomerase (B1WRP7; by sequence model)
- Cronobacter sakazakii (strain ATCC BAA-894) (Enterobacter sakazakii): hisA, 1-(5-phosphoribosyl)-5-[(5-phosphoribosylamino)methylideneamino] imidazole-4-carboxamide isomerase (A7MHE2; by sequence model)
- Cupriavidus metallidurans (strain ATCC 43123 / DSM 2839 / NBRC 102507 / CH34) (Ralstonia metallidurans): hisA, 1-(5-phosphoribosyl)-5-[(5-phosphoribosylamino)methylideneamino] imidazole-4-carboxamide isomerase (Q1LIB1; by sequence model)
- Cupriavidus necator (strain ATCC 17699 / DSM 428 / KCTC 22496 / NCIMB 10442 / H16 / Stanier 337) (Ralstonia eutropha): hisA, 1-(5-phosphoribosyl)-5-[(5-phosphoribosylamino)methylideneamino] imidazole-4-carboxamide isomerase (Q0K692; by sequence model)
- Cupriavidus pinatubonensis (strain JMP 134 / LMG 1197) (Cupriavidus necator (strain JMP 134)): hisA, 1-(5-phosphoribosyl)-5-[(5-phosphoribosylamino)methylideneamino] imidazole-4-carboxamide isomerase (Q46WL7; by sequence model)
- Cupriavidus taiwanensis (strain DSM 17343 / BCRC 17206 / CCUG 44338 / CIP 107171 / LMG 19424 / R1) (Ralstonia taiwanensis (strain LMG 19424)): hisA, 1-(5-phosphoribosyl)-5-[(5-phosphoribosylamino)methylideneamino] imidazole-4-carboxamide isomerase (B3R795; by sequence model)
- Cutibacterium acnes (strain DSM 16379 / KPA171202) (Propionibacterium acnes): hisA, 1-(5-phosphoribosyl)-5-[(5-phosphoribosylamino)methylideneamino] imidazole-4-carboxamide isomerase (Q6A8L1; by sequence model)
- Cyanothece sp. (strain PCC 7425 / ATCC 29141): hisA, 1-(5-phosphoribosyl)-5-[(5-phosphoribosylamino)methylideneamino] imidazole-4-carboxamide isomerase (B8HY50; by sequence model)
- Cytophaga hutchinsonii (strain ATCC 33406 / DSM 1761 / CIP 103989 / NBRC 15051 / NCIMB 9469 / D465): hisA, 1-(5-phosphoribosyl)-5-[(5-phosphoribosylamino)methylideneamino] imidazole-4-carboxamide isomerase (Q11VM2; by sequence model)
- Debaryomyces hansenii (strain ATCC 36239 / CBS 767 / BCRC 21394 / JCM 1990 / NBRC 0083 / IGC 2968) (Yeast) (Torulaspora hansenii): HIS6, 1-(5-phosphoribosyl)-5-[(5-phosphoribosylamino)methylideneamino] imidazole-4-carboxamide isomerase (Q6BUV9)
- Dechloromonas aromatica (strain RCB): hisA, 1-(5-phosphoribosyl)-5-[(5-phosphoribosylamino)methylideneamino] imidazole-4-carboxamide isomerase (Q47AM2; by sequence model)
- Dehalococcoides mccartyi (strain ATCC BAA-2266 / KCTC 15142 / 195) (Dehalococcoides ethenogenes (strain 195)): hisA, 1-(5-phosphoribosyl)-5-[(5-phosphoribosylamino)methylideneamino] imidazole-4-carboxamide isomerase (Q3Z6V7; by sequence model)
- Dehalococcoides mccartyi (strain CBDB1): hisA, 1-(5-phosphoribosyl)-5-[(5-phosphoribosylamino)methylideneamino] imidazole-4-carboxamide isomerase (Q3ZYM9; by sequence model)
- Deinococcus geothermalis (strain DSM 11300 / CIP 105573 / AG-3a): hisA, 1-(5-phosphoribosyl)-5-[(5-phosphoribosylamino)methylideneamino] imidazole-4-carboxamide isomerase (Q1IWD2; by sequence model)
- Deinococcus radiodurans (strain ATCC 13939 / DSM 20539 / JCM 16871 / CCUG 27074 / LMG 4051 / NBRC 15346 / NCIMB 9279 / VKM B-1422 / R1): hisA, 1-(5-phosphoribosyl)-5-[(5-phosphoribosylamino)methylideneamino] imidazole-4-carboxamide isomerase (Q9RRJ5)
- Delftia acidovorans (strain DSM 14801 / SPH-1): hisA, 1-(5-phosphoribosyl)-5-[(5-phosphoribosylamino)methylideneamino] imidazole-4-carboxamide isomerase (A9BX71; by sequence model)
- Desulfatibacillum aliphaticivorans: hisA, 1-(5-phosphoribosyl)-5-[(5-phosphoribosylamino)methylideneamino] imidazole-4-carboxamide isomerase (B8FBL5; by sequence model)
- Desulfitobacterium hafniense (strain DSM 10664 / DCB-2): hisA, 1-(5-phosphoribosyl)-5-[(5-phosphoribosylamino)methylideneamino] imidazole-4-carboxamide isomerase (B8FP23; by sequence model)
- Desulfitobacterium hafniense (strain Y51): hisA, 1-(5-phosphoribosyl)-5-[(5-phosphoribosylamino)methylideneamino] imidazole-4-carboxamide isomerase (Q24QJ4; by sequence model)
- Desulforamulus reducens (strain ATCC BAA-1160 / DSM 100696 / MI-1) (Desulfotomaculum reducens): hisA, 1-(5-phosphoribosyl)-5-[(5-phosphoribosylamino)methylideneamino] imidazole-4-carboxamide isomerase (A4J708; by sequence model)
- Desulforudis audaxviator (strain MP104C): hisA, 1-(5-phosphoribosyl)-5-[(5-phosphoribosylamino)methylideneamino] imidazole-4-carboxamide isomerase (B1I557; by sequence model)
- Desulfosudis oleivorans (strain DSM 6200 / JCM 39069 / Hxd3) (Desulfococcus oleovorans): hisA, 1-(5-phosphoribosyl)-5-[(5-phosphoribosylamino)methylideneamino] imidazole-4-carboxamide isomerase (A8ZUC6; by sequence model)
- Desulfovibrio desulfuricans (strain ATCC 27774 / DSM 6949 / MB): hisA, 1-(5-phosphoribosyl)-5-[(5-phosphoribosylamino)methylideneamino] imidazole-4-carboxamide isomerase (B8J249; by sequence model)
- Dictyoglomus thermophilum (strain ATCC 35947 / DSM 3960 / H-6-12): hisA, 1-(5-phosphoribosyl)-5-[(5-phosphoribosylamino)methylideneamino] imidazole-4-carboxamide isomerase (B5YE89; by sequence model)
- Dictyoglomus turgidum (strain DSM 6724 / Z-1310): hisA, 1-(5-phosphoribosyl)-5-[(5-phosphoribosylamino)methylideneamino] imidazole-4-carboxamide isomerase (B8E2C7; by sequence model)
- Dinoroseobacter shibae (strain DSM 16493 / NCIMB 14021 / DFL 12): hisA, 1-(5-phosphoribosyl)-5-[(5-phosphoribosylamino)methylideneamino] imidazole-4-carboxamide isomerase (A8LHX7; by sequence model)
- Ectopseudomonas mendocina (strain ymp) (Pseudomonas mendocina): hisA, 1-(5-phosphoribosyl)-5-[(5-phosphoribosylamino)methylideneamino] imidazole-4-carboxamide isomerase (A4Y084; by sequence model)
- Edwardsiella ictaluri (strain 93-146): hisA, 1-(5-phosphoribosyl)-5-[(5-phosphoribosylamino)methylideneamino] imidazole-4-carboxamide isomerase (C5BG15; by sequence model)
- Elusimicrobium minutum (strain Pei191): hisA, 1-(5-phosphoribosyl)-5-[(5-phosphoribosylamino)methylideneamino] imidazole-4-carboxamide isomerase (B2KCM6; by sequence model)
- Endomicrobium trichonymphae: hisA, 1-(5-phosphoribosyl)-5-[(5-phosphoribosylamino)methylideneamino] imidazole-4-carboxamide isomerase (B1H0E7; by sequence model)
- Enterobacter sp. (strain 638): hisA, 1-(5-phosphoribosyl)-5-[(5-phosphoribosylamino)methylideneamino] imidazole-4-carboxamide isomerase (A4WC73; by sequence model)
- Eremothecium gossypii (strain ATCC 10895 / CBS 109.51 / FGSC 9923 / NRRL Y-1056) (Yeast) (Ashbya gossypii): HIS6, 1-(5-phosphoribosyl)-5-[(5-phosphoribosylamino)methylideneamino] imidazole-4-carboxamide isomerase (Q75AP1)
- Erwinia tasmaniensis (strain DSM 17950 / CFBP 7177 / CIP 109463 / NCPPB 4357 / Et1/99): hisA, 1-(5-phosphoribosyl)-5-[(5-phosphoribosylamino)methylideneamino] imidazole-4-carboxamide isomerase (B2VFL2; by sequence model)
- Erythrobacter litoralis (strain HTCC2594): hisA, 1-(5-phosphoribosyl)-5-[(5-phosphoribosylamino)methylideneamino] imidazole-4-carboxamide isomerase (Q2N8I7; by sequence model)
- Escherichia coli (strain 55989 / EAEC): hisA, 1-(5-phosphoribosyl)-5-[(5-phosphoribosylamino)methylideneamino] imidazole-4-carboxamide isomerase (B7L9Q1; by sequence model)
- Escherichia coli (strain ATCC 8739 / DSM 1576 / NBRC 3972 / NCIMB 8545 / WDCM 00012 / Crooks): hisA, 1-(5-phosphoribosyl)-5-[(5-phosphoribosylamino)methylideneamino] imidazole-4-carboxamide isomerase (B1IZ50; by sequence model)
- Escherichia coli (strain K12 / DH10B): hisA, 1-(5-phosphoribosyl)-5-[(5-phosphoribosylamino)methylideneamino] imidazole-4-carboxamide isomerase (B1X6W1; by sequence model)
- Escherichia coli (strain K12 / MC4100 / BW2952): hisA, 1-(5-phosphoribosyl)-5-[(5-phosphoribosylamino)methylideneamino] imidazole-4-carboxamide isomerase (C4ZSB3; by sequence model)
- Escherichia coli (strain K12): hisA, 1-(5-phosphoribosyl)-5-[(5-phosphoribosylamino)methylideneamino] imidazole-4-carboxamide isomerase (P10371)
- Escherichia coli (strain SE11): hisA, 1-(5-phosphoribosyl)-5-[(5-phosphoribosylamino)methylideneamino] imidazole-4-carboxamide isomerase (B6I851; by sequence model)
- Escherichia coli (strain SMS-3-5 / SECEC): hisA, 1-(5-phosphoribosyl)-5-[(5-phosphoribosylamino)methylideneamino] imidazole-4-carboxamide isomerase (B1LP17; by sequence model)
- Escherichia coli (strain UTI89 / UPEC): hisA, 1-(5-phosphoribosyl)-5-[(5-phosphoribosylamino)methylideneamino] imidazole-4-carboxamide isomerase (Q1RA49; by sequence model)
- Escherichia coli O127:H6 (strain E2348/69 / EPEC): hisA, 1-(5-phosphoribosyl)-5-[(5-phosphoribosylamino)methylideneamino] imidazole-4-carboxamide isomerase (B7UT61; by sequence model)
- Escherichia coli O139:H28 (strain E24377A / ETEC): hisA, 1-(5-phosphoribosyl)-5-[(5-phosphoribosylamino)methylideneamino] imidazole-4-carboxamide isomerase (A7ZNJ6; by sequence model)
- Escherichia coli O157:H7: hisA, 1-(5-phosphoribosyl)-5-[(5-phosphoribosylamino)methylideneamino] imidazole-4-carboxamide isomerase (Q9S5G4)
- Escherichia coli O157:H7 (strain EC4115 / EHEC): hisA, 1-(5-phosphoribosyl)-5-[(5-phosphoribosylamino)methylideneamino] imidazole-4-carboxamide isomerase (B5YU80; by sequence model)
- Escherichia coli O17:K52:H18 (strain UMN026 / ExPEC): hisA, 1-(5-phosphoribosyl)-5-[(5-phosphoribosylamino)methylideneamino] imidazole-4-carboxamide isomerase (B7NC64; by sequence model)
- Escherichia coli O1:K1 / APEC: hisA, 1-(5-phosphoribosyl)-5-[(5-phosphoribosylamino)methylideneamino] imidazole-4-carboxamide isomerase (A1ACN6; by sequence model)
- Escherichia coli O45:K1 (strain S88 / ExPEC): hisA, 1-(5-phosphoribosyl)-5-[(5-phosphoribosylamino)methylideneamino] imidazole-4-carboxamide isomerase (B7MDH8; by sequence model)
- Escherichia coli O6:H1 (strain CFT073 / ATCC 700928 / UPEC): hisA, 1-(5-phosphoribosyl)-5-[(5-phosphoribosylamino)methylideneamino] imidazole-4-carboxamide isomerase (Q8FG49; by sequence model)
- Escherichia coli O6:K15:H31 (strain 536 / UPEC): hisA, 1-(5-phosphoribosyl)-5-[(5-phosphoribosylamino)methylideneamino] imidazole-4-carboxamide isomerase (Q0TG63; by sequence model)
- Escherichia coli O7:K1 (strain IAI39 / ExPEC): hisA, 1-(5-phosphoribosyl)-5-[(5-phosphoribosylamino)methylideneamino] imidazole-4-carboxamide isomerase (B7NQG6; by sequence model)
- Escherichia coli O8 (strain IAI1): hisA, 1-(5-phosphoribosyl)-5-[(5-phosphoribosylamino)methylideneamino] imidazole-4-carboxamide isomerase (B7M403; by sequence model)
- Escherichia coli O81 (strain ED1a): hisA, 1-(5-phosphoribosyl)-5-[(5-phosphoribosylamino)methylideneamino] imidazole-4-carboxamide isomerase (B7MWU2; by sequence model)
- Escherichia coli O9:H4 (strain HS): hisA, 1-(5-phosphoribosyl)-5-[(5-phosphoribosylamino)methylideneamino] imidazole-4-carboxamide isomerase (A8A1P8; by sequence model)
- Escherichia fergusonii (strain ATCC 35469 / DSM 13698 / CCUG 18766 / IAM 14443 / JCM 21226 / LMG 7866 / NBRC 102419 / NCTC 12128 / CDC 0568-73): hisA, 1-(5-phosphoribosyl)-5-[(5-phosphoribosylamino)methylideneamino] imidazole-4-carboxamide isomerase (B7LUF5; by sequence model)
- Flavobacterium johnsoniae (strain ATCC 17061 / DSM 2064 / JCM 8514 / BCRC 14874 / CCUG 350202 / NBRC 14942 / NCIMB 11054 / UW101) (Cytophaga johnsonae): hisA, 1-(5-phosphoribosyl)-5-[(5-phosphoribosylamino)methylideneamino] imidazole-4-carboxamide isomerase (A5FFX7; by sequence model)
- Flavobacterium psychrophilum (strain ATCC 49511 / DSM 21280 / CIP 103535 / JIP02/86): hisA, 1-(5-phosphoribosyl)-5-[(5-phosphoribosylamino)methylideneamino] imidazole-4-carboxamide isomerase (A6GY76; by sequence model)
- Francisella philomiragia subsp. philomiragia (strain ATCC 25017 / CCUG 19701 / FSC 153 / O#319-036): hisA, 1-(5-phosphoribosyl)-5-[(5-phosphoribosylamino)methylideneamino] imidazole-4-carboxamide isomerase (B0TY42; by sequence model)
- Frankia alni (strain DSM 45986 / CECT 9034 / ACN14a): hisA, 1-(5-phosphoribosyl)-5-[(5-phosphoribosylamino)methylideneamino] imidazole-4-carboxamide isomerase (Q0RFX1; by sequence model)
- Frankia casuarinae (strain DSM 45818 / CECT 9043 / HFP020203 / CcI3): hisA, 1-(5-phosphoribosyl)-5-[(5-phosphoribosylamino)methylideneamino] imidazole-4-carboxamide isomerase (Q2J8L2; by sequence model)
- Gemmatimonas aurantiaca (strain DSM 14586 / JCM 11422 / NBRC 100505 / T-27): hisA, 1-(5-phosphoribosyl)-5-[(5-phosphoribosylamino)methylideneamino] imidazole-4-carboxamide isomerase (C1A4L9; by sequence model)
- Geobacillus kaustophilus (strain HTA426): hisA, 1-(5-phosphoribosyl)-5-[(5-phosphoribosylamino)methylideneamino] imidazole-4-carboxamide isomerase (Q5KVC9; by sequence model)
- Geobacillus thermodenitrificans (strain NG80-2): hisA, 1-(5-phosphoribosyl)-5-[(5-phosphoribosylamino)methylideneamino] imidazole-4-carboxamide isomerase (A4ISR3; by sequence model)
- Geobacter metallireducens (strain ATCC 53774 / DSM 7210 / GS-15): hisA, 1-(5-phosphoribosyl)-5-[(5-phosphoribosylamino)methylideneamino] imidazole-4-carboxamide isomerase (Q39YP3; by sequence model)
- Geobacter sp. (strain M21): hisA, 1-(5-phosphoribosyl)-5-[(5-phosphoribosylamino)methylideneamino] imidazole-4-carboxamide isomerase (C6E7F5; by sequence model)
- Geobacter sulfurreducens (strain ATCC 51573 / DSM 12127 / PCA): hisA, 1-(5-phosphoribosyl)-5-[(5-phosphoribosylamino)methylideneamino] imidazole-4-carboxamide isomerase (P60581; by sequence model)
- Geotalea daltonii (strain DSM 22248 / JCM 15807 / FRC-32) (Geobacter daltonii): hisA, 1-(5-phosphoribosyl)-5-[(5-phosphoribosylamino)methylideneamino] imidazole-4-carboxamide isomerase (B9M0L9; by sequence model)
- Geotalea uraniireducens (strain Rf4) (Geobacter uraniireducens): hisA, 1-(5-phosphoribosyl)-5-[(5-phosphoribosylamino)methylideneamino] imidazole-4-carboxamide isomerase (A5G8T0; by sequence model)
- Gillisella ampelina (strain ATCC BAA-846 / DSM 112012 / S4) (Agrobacterium vitis): hisA, 1-(5-phosphoribosyl)-5-[(5-phosphoribosylamino)methylideneamino] imidazole-4-carboxamide isomerase (B9JXW8; by sequence model)
- Gloeobacter violaceus (strain ATCC 29082 / PCC 7421): hisA, 1-(5-phosphoribosyl)-5-[(5-phosphoribosylamino)methylideneamino] imidazole-4-carboxamide isomerase (Q7NMQ9; by sequence model)
- Gloeothece citriformis (strain PCC 7424) (Cyanothece sp. (strain PCC 7424)): hisA, 1-(5-phosphoribosyl)-5-[(5-phosphoribosylamino)methylideneamino] imidazole-4-carboxamide isomerase (B7KEI6; by sequence model)
- Granulibacter bethesdensis (strain ATCC BAA-1260 / CGDNIH1): hisA, 1-(5-phosphoribosyl)-5-[(5-phosphoribosylamino)methylideneamino] imidazole-4-carboxamide isomerase (Q0BPX3; by sequence model)
- Haemophilus influenzae (strain 86-028NP): hisA, 1-(5-phosphoribosyl)-5-[(5-phosphoribosylamino)methylideneamino] imidazole-4-carboxamide isomerase (Q4QN70; by sequence model)
- Haemophilus influenzae (strain ATCC 51907 / DSM 11121 / KW20 / Rd): hisA, 1-(5-phosphoribosyl)-5-[(5-phosphoribosylamino)methylideneamino] imidazole-4-carboxamide isomerase (P44435)
- Haemophilus influenzae (strain PittEE): hisA, 1-(5-phosphoribosyl)-5-[(5-phosphoribosylamino)methylideneamino] imidazole-4-carboxamide isomerase (A5UA16; by sequence model)
- Haemophilus influenzae (strain PittGG): hisA, 1-(5-phosphoribosyl)-5-[(5-phosphoribosylamino)methylideneamino] imidazole-4-carboxamide isomerase (A5UGY5; by sequence model)
- Hahella chejuensis (strain KCTC 2396): hisA, 1-(5-phosphoribosyl)-5-[(5-phosphoribosylamino)methylideneamino] imidazole-4-carboxamide isomerase (Q2SMB3; by sequence model)
- Halalkalibacterium halodurans (strain ATCC BAA-125 / DSM 18197 / FERM 7344 / JCM 9153 / C-125) (Bacillus halodurans): hisA, 1-(5-phosphoribosyl)-5-[(5-phosphoribosylamino)methylideneamino] imidazole-4-carboxamide isomerase (Q9K6Z5)
- Haloarcula marismortui (strain ATCC 43049 / DSM 3752 / JCM 8966 / VKM B-1809) (Halobacterium marismortui): hisA, 1-(5-phosphoribosyl)-5-[(5-phosphoribosylamino)methylideneamino] imidazole-4-carboxamide isomerase (Q5UZH1; by sequence model)
- Halobacterium salinarum (strain ATCC 700922 / JCM 11081 / NRC-1) (Halobacterium halobium): hisA, 1-(5-phosphoribosyl)-5-[(5-phosphoribosylamino)methylideneamino] imidazole-4-carboxamide isomerase (Q9HN14)
- Haloquadratum walsbyi (strain DSM 16790 / HBSQ001): hisA, 1-(5-phosphoribosyl)-5-[(5-phosphoribosylamino)methylideneamino] imidazole-4-carboxamide isomerase (Q18DL2; by sequence model)
- Halorhodospira halophila (strain DSM 244 / SL1) (Ectothiorhodospira halophila (strain DSM 244 / SL1)): hisA, 1-(5-phosphoribosyl)-5-[(5-phosphoribosylamino)methylideneamino] imidazole-4-carboxamide isomerase (A1WW06; by sequence model)
- Halothermothrix orenii (strain H 168 / OCM 544 / DSM 9562): hisA, 1-(5-phosphoribosyl)-5-[(5-phosphoribosylamino)methylideneamino] imidazole-4-carboxamide isomerase (B8D115; by sequence model)
- Helicobacter hepaticus (strain ATCC 51449 / 3B1): hisA, 1-(5-phosphoribosyl)-5-[(5-phosphoribosylamino)methylideneamino] imidazole-4-carboxamide isomerase (Q7VHY5; by sequence model)
- Heliobacterium modesticaldum (strain ATCC 51547 / Ice1): hisA, 1-(5-phosphoribosyl)-5-[(5-phosphoribosylamino)methylideneamino] imidazole-4-carboxamide isomerase (B0TDM8; by sequence model)
- Herminiimonas arsenicoxydans: hisA, 1-(5-phosphoribosyl)-5-[(5-phosphoribosylamino)methylideneamino] imidazole-4-carboxamide isomerase (A4G9I7; by sequence model)
- Herpetosiphon aurantiacus (strain ATCC 23779 / DSM 785 / 114-95): hisA, 1-(5-phosphoribosyl)-5-[(5-phosphoribosylamino)methylideneamino] imidazole-4-carboxamide isomerase (A9B5I3; by sequence model)
- Hydrogenovibrio crunogenus (strain DSM 25203 / XCL-2) (Thiomicrospira crunogena): hisA, 1-(5-phosphoribosyl)-5-[(5-phosphoribosylamino)methylideneamino] imidazole-4-carboxamide isomerase (Q31E65; by sequence model)
- Hyphomonas neptunium (strain ATCC 15444): hisA, 1-(5-phosphoribosyl)-5-[(5-phosphoribosylamino)methylideneamino] imidazole-4-carboxamide isomerase (Q0C639; by sequence model)
- Idiomarina loihiensis (strain ATCC BAA-735 / DSM 15497 / L2-TR): hisA, 1-(5-phosphoribosyl)-5-[(5-phosphoribosylamino)methylideneamino] imidazole-4-carboxamide isomerase (Q5QWQ6; by sequence model)
- Jannaschia sp. (strain CCS1): hisA, 1-(5-phosphoribosyl)-5-[(5-phosphoribosylamino)methylideneamino] imidazole-4-carboxamide isomerase (Q28NK3; by sequence model)
- Janthinobacterium sp. (strain Marseille) (Minibacterium massiliensis): hisA, 1-(5-phosphoribosyl)-5-[(5-phosphoribosylamino)methylideneamino] imidazole-4-carboxamide isomerase (A6T377; by sequence model)
- Klebsiella pneumoniae subsp. pneumoniae (strain ATCC 700721 / MGH 78578): hisA, 1-(5-phosphoribosyl)-5-[(5-phosphoribosylamino)methylideneamino] imidazole-4-carboxamide isomerase (A6TBC7; by sequence model)
- Klebsiella variicola (strain 342) (Klebsiella pneumoniae): hisA, 1-(5-phosphoribosyl)-5-[(5-phosphoribosylamino)methylideneamino] imidazole-4-carboxamide isomerase (B5XPE3; by sequence model)
- Kluyveromyces lactis (strain ATCC 8585 / CBS 2359 / DSM 70799 / NBRC 1267 / NRRL Y-1140 / WM37) (Yeast) (Candida sphaerica): HIS6, 1-(5-phosphoribosyl)-5-[(5-phosphoribosylamino)methylideneamino] imidazole-4-carboxamide isomerase (Q6CQL7)
- Lachnoclostridium phytofermentans (strain ATCC 700394 / DSM 18823 / ISDg) (Clostridium phytofermentans): hisA, 1-(5-phosphoribosyl)-5-[(5-phosphoribosylamino)methylideneamino] imidazole-4-carboxamide isomerase (A9KNX3; by sequence model)
- Lacticaseibacillus casei (strain BL23) (Lactobacillus casei): hisA, 1-(5-phosphoribosyl)-5-[(5-phosphoribosylamino)methylideneamino] imidazole-4-carboxamide isomerase (B3WED2; by sequence model)
- Lacticaseibacillus paracasei (strain ATCC 334 / BCRC 17002 / CCUG 31169 / CIP 107868 / KCTC 3260 / NRRL B-441) (Lactobacillus paracasei): hisA, 1-(5-phosphoribosyl)-5-[(5-phosphoribosylamino)methylideneamino] imidazole-4-carboxamide isomerase (Q039B4; by sequence model)
- Lactiplantibacillus plantarum (strain ATCC BAA-793 / NCIMB 8826 / WCFS1) (Lactobacillus plantarum): hisA, 1-(5-phosphoribosyl)-5-[(5-phosphoribosylamino)methylideneamino] imidazole-4-carboxamide isomerase (Q88UE2; by sequence model)
- Lactococcus lactis subsp. cremoris (strain MG1363): hisA, 1-(5-phosphoribosyl)-5-[(5-phosphoribosylamino)methylideneamino] imidazole-4-carboxamide isomerase (A2RKR8; by sequence model)
- Lactococcus lactis subsp. cremoris (strain SK11): hisA, 1-(5-phosphoribosyl)-5-[(5-phosphoribosylamino)methylideneamino] imidazole-4-carboxamide isomerase (Q02YX0; by sequence model)
- Lactococcus lactis subsp. lactis (strain IL1403) (Streptococcus lactis): hisA, 1-(5-phosphoribosyl)-5-[(5-phosphoribosylamino)methylideneamino] imidazole-4-carboxamide isomerase (Q02131)
- Legionella pneumophila (strain Corby): hisA, 1-(5-phosphoribosyl)-5-[(5-phosphoribosylamino)methylideneamino] imidazole-4-carboxamide isomerase (A5IB92; by sequence model)
- Legionella pneumophila (strain Lens): hisA, 1-(5-phosphoribosyl)-5-[(5-phosphoribosylamino)methylideneamino] imidazole-4-carboxamide isomerase (Q5WX95; by sequence model)
- Legionella pneumophila (strain Paris): hisA, 1-(5-phosphoribosyl)-5-[(5-phosphoribosylamino)methylideneamino] imidazole-4-carboxamide isomerase (Q5X5X3; by sequence model)
- Legionella pneumophila subsp. pneumophila (strain Philadelphia 1 / ATCC 33152 / DSM 7513): hisA, 1-(5-phosphoribosyl)-5-[(5-phosphoribosylamino)methylideneamino] imidazole-4-carboxamide isomerase (Q5ZW91; by sequence model)
- Leifsonia xyli subsp. xyli (strain CTCB07): hisA, 1-(5-phosphoribosyl)-5-[(5-phosphoribosylamino)methylideneamino] imidazole-4-carboxamide isomerase (Q6AE15; by sequence model)
- Leptospira biflexa serovar Patoc (strain Patoc 1 / ATCC 23582 / Paris): hisA, 1-(5-phosphoribosyl)-5-[(5-phosphoribosylamino)methylideneamino] imidazole-4-carboxamide isomerase (B0SLU9; by sequence model)
- Leptospira biflexa serovar Patoc (strain Patoc 1 / Ames): hisA, 1-(5-phosphoribosyl)-5-[(5-phosphoribosylamino)methylideneamino] imidazole-4-carboxamide isomerase (B0SDS6; by sequence model)
- Leptospira borgpetersenii serovar Hardjo-bovis (strain JB197): hisA, 1-(5-phosphoribosyl)-5-[(5-phosphoribosylamino)methylideneamino] imidazole-4-carboxamide isomerase (Q04W72; by sequence model)
- Leptospira borgpetersenii serovar Hardjo-bovis (strain L550): hisA, 1-(5-phosphoribosyl)-5-[(5-phosphoribosylamino)methylideneamino] imidazole-4-carboxamide isomerase (Q056S8; by sequence model)
- Leptospira interrogans serogroup Icterohaemorrhagiae serovar Lai (strain 56601): hisA, 1-(5-phosphoribosyl)-5-[(5-phosphoribosylamino)methylideneamino] imidazole-4-carboxamide isomerase (Q8F9R5; by sequence model)
- Leptospira interrogans serogroup Icterohaemorrhagiae serovar copenhageni (strain Fiocruz L1-130): hisA, 1-(5-phosphoribosyl)-5-[(5-phosphoribosylamino)methylideneamino] imidazole-4-carboxamide isomerase (P62354; by sequence model)
- Leptothrix cholodnii (strain ATCC 51168 / LMG 8142 / SP-6) (Leptothrix discophora (strain SP-6)): hisA, 1-(5-phosphoribosyl)-5-[(5-phosphoribosylamino)methylideneamino] imidazole-4-carboxamide isomerase (B1XX77; by sequence model)
- Leuconostoc mesenteroides subsp. mesenteroides (strain ATCC 8293 / DSM 20343 / BCRC 11652 / CCM 1803 / JCM 6124 / NCDO 523 / NBRC 100496 / NCIMB 8023 / NCTC 12954 / NRRL B-1118 / 37Y): hisA, 1-(5-phosphoribosyl)-5-[(5-phosphoribosylamino)methylideneamino] imidazole-4-carboxamide isomerase (Q03VX9; by sequence model)
- Listeria innocua serovar 6a (strain ATCC BAA-680 / CLIP 11262): hisA, 1-(5-phosphoribosyl)-5-[(5-phosphoribosylamino)methylideneamino] imidazole-4-carboxamide isomerase (Q92E87)
- Listeria monocytogenes serotype 4a (strain HCC23): hisA, 1-(5-phosphoribosyl)-5-[(5-phosphoribosylamino)methylideneamino] imidazole-4-carboxamide isomerase (B8DA61; by sequence model)
- Listeria monocytogenes serotype 4b (strain CLIP80459): hisA, 1-(5-phosphoribosyl)-5-[(5-phosphoribosylamino)methylideneamino] imidazole-4-carboxamide isomerase (C1L0J3; by sequence model)
- Listeria monocytogenes serotype 4b (strain F2365): hisA, 1-(5-phosphoribosyl)-5-[(5-phosphoribosylamino)methylideneamino] imidazole-4-carboxamide isomerase (Q722Y6; by sequence model)
- Listeria monocytogenes serovar 1/2a (strain ATCC BAA-679 / EGD-e): hisA, 1-(5-phosphoribosyl)-5-[(5-phosphoribosylamino)methylideneamino] imidazole-4-carboxamide isomerase (Q8Y9G4)
- Listeria welshimeri serovar 6b (strain ATCC 35897 / DSM 20650 / CCUG 15529 / CIP 8149 / NCTC 11857 / SLCC 5334 / V8): hisA, 1-(5-phosphoribosyl)-5-[(5-phosphoribosylamino)methylideneamino] imidazole-4-carboxamide isomerase (A0AG16; by sequence model)
- Magnetococcus marinus (strain ATCC BAA-1437 / JCM 17883 / MC-1): hisA, 1-(5-phosphoribosyl)-5-[(5-phosphoribosylamino)methylideneamino] imidazole-4-carboxamide isomerase (A0LCF2; by sequence model)
- Mannheimia succiniciproducens (strain KCTC 0769BP / MBEL55E): hisA, 1-(5-phosphoribosyl)-5-[(5-phosphoribosylamino)methylideneamino] imidazole-4-carboxamide isomerase (Q65RC0; by sequence model)
- Maricaulis maris (strain MCS10) (Caulobacter maris): hisA, 1-(5-phosphoribosyl)-5-[(5-phosphoribosylamino)methylideneamino] imidazole-4-carboxamide isomerase (Q0AP83; by sequence model)
- Maridesulfovibrio salexigens (strain ATCC 14822 / DSM 2638 / NCIMB 8403 / VKM B-1763) (Desulfovibrio salexigens): hisA, 1-(5-phosphoribosyl)-5-[(5-phosphoribosylamino)methylideneamino] imidazole-4-carboxamide isomerase (C6BSE3; by sequence model)
- Marinobacter nauticus (strain ATCC 700491 / DSM 11845 / VT8) (Marinobacter aquaeolei): hisA, 1-(5-phosphoribosyl)-5-[(5-phosphoribosylamino)methylideneamino] imidazole-4-carboxamide isomerase (A1U5H6; by sequence model)
- Mesorhizobium japonicum (strain LMG 29417 / CECT 9101 / MAFF 303099) (Mesorhizobium loti (strain MAFF 303099)): hisA, 1-(5-phosphoribosyl)-5-[(5-phosphoribosylamino)methylideneamino] imidazole-4-carboxamide isomerase (Q98CT3)
- Methanocaldococcus jannaschii (strain ATCC 43067 / DSM 2661 / JAL-1 / JCM 10045 / NBRC 100440) (Methanococcus jannaschii): hisA, 1-(5-phosphoribosyl)-5-[(5-phosphoribosylamino)methylideneamino] imidazole-4-carboxamide isomerase (Q58927)
